phospholipid remodeling (phosphatidylethanolamine, yeast)

4 reactions in ModelSEED biochemistry, ordered through shared intermediates.

1. sn-Glycero-3-phosphoethanolamine glycerophosphohydrolase (rxn01073): H2O + Glycerophosphoethanolamine => H+ + Glycerol-3-phosphate + Aminoethanol. EC 3.1.4.2, 3.1.4.46
2. unnamed reaction (rxn42501): cis-octadec-9-enoyl-coa + 1-(9Z-octadecenoyl)-sn-glycero-3-phosphoethanolamine <=> CoA + 1,2-(9Z-octadecenoyl)-sn-glycero-3-phosphoethanolamine. dG'0 -0.3 +/- 0.6 kcal/mol (eQuilibrator)
3. phospholipase A2 (rxn45167): H2O + 1,2-(9Z-octadecenoyl)-sn-glycero-3-phosphoethanolamine => H+ + Oleate + 1-(9Z-octadecenoyl)-sn-glycero-3-phosphoethanolamine. dG'0 -6.7 +/- 0.6 kcal/mol (eQuilibrator)
4. unnamed reaction (rxn43912): H2O + 1-(9Z-octadecenoyl)-sn-glycero-3-phosphoethanolamine => H+ + Oleate + Glycerophosphoethanolamine. EC 3.1.1.5; dG'0 -5.7 +/- 0.6 kcal/mol (eQuilibrator)

Classes: Phosphatidylethanolamine Biosynthesis; Phospholipid Biosynthesis; Fatty Acid and Lipid Biosynthesis